MNXR166740: reaction in the MetaNetX namespace

Reaction: 2 oxidized [2Fe-2S]-[ferredoxin] (MNXM1089881) + (25S)-3-oxocholest-4-en-26-ol (MNXM145957) + H2O (WATER) = 2 reduced [2Fe-2S]-[ferredoxin] (MNXM1089882) + O2 (MNXM735438) + cholest-4-en-3-one (MNXM973)
Not balanced or not checked.
Compounds:
- oxidized [2Fe-2S]-[ferredoxin] (MNXM1089881; rheaG:10000)
- (25S)-3-oxocholest-4-en-26-ol (MNXM145957; chebi:83860), C27H44O2, charge 0, SMILES C[C@H](CO)CCC[C@@H](C)[C@H]1CC[C@H]2[C@@H]3CCC4=CC(=O)CC[C@]4(C)[C@H]3CC[C@]12C
- H2O (WATER; mnx:WATER), H2O, charge 0, SMILES [H]O[H]
- reduced [2Fe-2S]-[ferredoxin] (MNXM1089882; rheaG:10001)
- O2 (MNXM735438; chebi:15379), O2, charge 0, SMILES O=O
- cholest-4-en-3-one (MNXM973; chebi:16175), C27H44O, charge 0, SMILES CC(C)CCC[C@@H](C)[C@H]1CC[C@H]2[C@@H]3CCC4=CC(=O)CC[C@]4(C)[C@H]3CC[C@]12C

The same reaction in each source database:
- Rhea 31943: cholest-4-en-3-one + 2 reduced [2Fe-2S]-[ferredoxin] + O2 + 2 H(+) = (25S)-3-oxocholest-4-en-26-ol + 2 oxidized [2Fe-2S]-[ferredoxin] + H2O
